Energy deposition from internalized Ra-226 decay lower oxygen binding capacity of hemocyanin
Adverse outcome pathway 473, AOP-Wiki. Short name: Energy deposition from Ra226 decay lowers oxygen binding capacity of hemocyanin

Abstract:
Under development

Events in order:
1. Molecular initiating event: Deposition of Energy [molecular level]
2. Key event: Increase in reactive oxygen and nitrogen species (RONS) [molecular level]
3. Key event: increase oxidation of the di-copper moiety of the hemocyanin active site [molecular level]
4. Key event: Decreased, oxygen binding capacity by hemocyanin [molecular level]
5. Key event: Cognitive, sensed as hypoxic/low oxygen environment [organ level]
6. Key event: Increase, hemocyanin mRNA [tissue level]
7. Key event: Increase, pulmonate breathing [individual level]
8. Adverse outcome: Decrease, Growth [individual level]
9. Adverse outcome: Decreased, Reproductive Success [individual level]

Causal links:
- Deposition of Energy -> Increase in reactive oxygen and nitrogen species (RONS) (adjacent, evidence high, quantitative understanding low)
- Increase in reactive oxygen and nitrogen species (RONS) -> increase oxidation of the di-copper moiety of the hemocyanin active site (adjacent, evidence moderate, quantitative understanding low)
- increase oxidation of the di-copper moiety of the hemocyanin active site -> Decreased, oxygen binding capacity by hemocyanin (adjacent, evidence moderate, quantitative understanding low)
- increase oxidation of the di-copper moiety of the hemocyanin active site -> Cognitive, sensed as hypoxic/low oxygen environment (adjacent)
- Cognitive, sensed as hypoxic/low oxygen environment -> Increase, pulmonate breathing (adjacent)
- Decreased, oxygen binding capacity by hemocyanin -> Increase, hemocyanin mRNA (adjacent)
- Increase, pulmonate breathing -> Decrease, Growth (adjacent)
- Decrease, Growth -> Decreased, Reproductive Success (adjacent)

Life stages: All life stages

Evidence for chemical initiation (Deposition of Energy):
It is well documented that ionizing radiation( (eg. X-rays, gamma, photons, alpha, beta, neutrons, heavy ions) leads to energy deposition on the atoms and molecules of the substrate. Many studies, have demonstrated that the type of radiation and distance from source has an impact on the pattern of energy deposition (Alloni, et al. 2014). High linear energy transfer (LET) radiation has been associated with higher-energy deposits (Liamsuwan et al., 2014) that are more densely-packed and cause more complex effects within the particle track (Hada and Georgakilas, 2008; Okayasu, 2012ab; Lorat et al., 2015; Nikitaki et al., 2016) in comparison to low LET radiation. Parameters such as mean lineal energy, dose mean lineal energy, frequency mean specific energy and dose mean specific energy can impact track structure of the traversed energy into a medium (Friedland et al., 2017). The detection of energy deposition by ionizing radiation can be demonstrated with the use of fluorescent nuclear track detectors (FNTDs). FNTDs used in conjunction with fluorescent microscopy, are able to visualize radiation tracks produced by ionizing radiation (Niklas et al., 2013; Kodaira et al., 2015; Sawakuchi and Akselrod, 2016). In addition, these FNTD chips can quantify the LET of primary and secondary radiation tracks up to 0.47 keV/um (Sawakuchi and Akselrod, 2016). This co-visualization of the radiation tracks and the cell markers enable the mapping of the radiation trajectory to specific cellular compartments, and the identification of accrued damage (Niklas et al., 2013; Kodaira et al., 2015). There are no known chemical initiators or prototypes that can mimic the MIE.

Regulatory relevance (Decrease, Growth):
Growth is a regulatory relevant chronic toxicity endpoint for almost all organisms. Multiple OECD test guidelines have included growth either as a main endpoint of concern, or as an additional endpoint to be considered in the toxicity assessments. Relevant test guidelines include, but not only limited to:
-Test No. 201: Freshwater Alga and Cyanobacteria, Growth Inhibition Test
-Test No. 208: Terrestrial Plant Test: Seedling Emergence and Seedling Growth Test
-Test No. 211: Daphnia magna Reproduction Test
-Test No. 212: Fish, Short-term Toxicity Test on Embryo and Sac-Fry Stages
-Test No. 215: Fish, Juvenile Growth Test
-Test No. 221: Lemna sp. Growth Inhibition Test
-Test No. 228: Determination of Developmental Toxicity to Dipteran Dung Flies (Scathophaga stercoraria L. (Scathophagidae), Musca autumnalis De Geer (Muscidae))
-Test No. 241: The Larval Amphibian Growth and Development Assay (LAGDA)
-Test No. 407: Repeated Dose 28-day Oral Toxicity Study in Rodents
-Test No. 408: Repeated Dose 90-Day Oral Toxicity Study in Rodents
-Test No. 416: Two-Generation Reproduction Toxicity
-Test No. 422: Combined Repeated Dose Toxicity Study with the Reproduction/Developmental Toxicity Screening Test
-Test No. 443: Extended One-Generation Reproductive Toxicity Study
-Test No. 453: Combined Chronic Toxicity/Carcinogenicity Studies

Domain of applicability:
All blue blooded species

Essentiality of the key events:
Energy Deposition
Radiolysis
Oxidation of copper moieties in copper bearing proteins
Connecttion levels of biological organization -- omics
Changes in behaviour affecting growth/survival/reproductive success

Known modulating factors:
Modulating Factor (MF) | Influence or Outcome | KER(s) involved
| |

References:
​​​